Organism: Clostridium sp. L2-50
Source: RegPrecise 3
Regulator type: RNA regulatory element
Size: 1 genes in 1 operons
Method: comparative genomics reconstruction; positions are relative to the first gene's start codon

Regulated operons:
Operon thiC
  Element: TTATATATTCAGGGA... at -199 (score 58.5)
  thiC (CLOL250_01568): Thiamine biosynthesis protein ThiC

Regulon: TPP regulon
Biological process: Thiamine biosynthesis
Effector: Thiamine pyrophosphate
Regulator family: RF00059
Regulog: TPP - Clostridiaceae
